Pamaquine
KEGG drug D02547

Properties:
  Formula: C19H29N3O
  Exact mass: 315.2311
  Mol weight: 315.45

Efficacy:
  Antimalarial (veterinary)

Comment:
  veterinary medicine

Cross-references:
  CAS: 491-92-9
  PubChem: 17396718
  LigandBox: D02547
  J-GLOBAL: J6.057G
